Glycodeoxycholic Acid (part 9 of 10)
Homo sapiens, Comparative Toxicogenomics Database, MeSH D006002

- [Glycochenodeoxycholic Acid co-treated with Deoxycholic Acid co-treated with Chenodeoxycholic Acid co-treated with Glycodeoxycholic Acid co-treated with Glycocholic Acid co-treated with Acetaminophen] results in increased expression of SDC2 mRNA (PMID 33819548)
- [Glycochenodeoxycholic Acid co-treated with Deoxycholic Acid co-treated with Chenodeoxycholic Acid co-treated with Glycodeoxycholic Acid co-treated with Glycocholic Acid co-treated with Atazanavir Sulfate] results in decreased expression of SDC2 mRNA (PMID 33819548)
- [Glycochenodeoxycholic Acid co-treated with Deoxycholic Acid co-treated with Chenodeoxycholic Acid co-treated with Glycodeoxycholic Acid co-treated with Glycocholic Acid co-treated with Cyclosporine] results in decreased expression of SDC2 mRNA (PMID 33819548)
- [Glycochenodeoxycholic Acid co-treated with Deoxycholic Acid co-treated with Chenodeoxycholic Acid co-treated with Glycodeoxycholic Acid co-treated with Glycocholic Acid co-treated with nefazodone] results in decreased expression of SDC2 mRNA (PMID 33819548)
- [Acetaminophen co-treated with Glycochenodeoxycholic Acid co-treated with Deoxycholic Acid co-treated with Chenodeoxycholic Acid co-treated with Glycodeoxycholic Acid co-treated with Glycocholic Acid] results in decreased expression of SERPINA7 mRNA (PMID 34589561)
- [Tartrazine co-treated with Glycochenodeoxycholic Acid co-treated with Deoxycholic Acid co-treated with Chenodeoxycholic Acid co-treated with Glycodeoxycholic Acid co-treated with Glycocholic Acid] results in decreased expression of SERPINA7 mRNA (PMID 34589561)
- [Atazanavir Sulfate co-treated with Glycochenodeoxycholic Acid co-treated with Deoxycholic Acid co-treated with Chenodeoxycholic Acid co-treated with Glycodeoxycholic Acid co-treated with Glycocholic Acid] results in increased expression of SERPINE1 mRNA (PMID 32152650)
- [Cyclosporine co-treated with Glycochenodeoxycholic Acid co-treated with Deoxycholic Acid co-treated with Chenodeoxycholic Acid co-treated with Glycodeoxycholic Acid co-treated with Glycocholic Acid] results in increased expression of SERPINE1 mRNA (PMID 32152650)
- [Glycochenodeoxycholic Acid co-treated with Deoxycholic Acid co-treated with Chenodeoxycholic Acid co-treated with Glycodeoxycholic Acid co-treated with Glycocholic Acid co-treated with 6-hydroxy-5-((p- sulfophenyl)azo)-2-naphthalenesulfonic acid disodium salt] results in increased expression of SERPINE1 mRNA (PMID 33819548)
- [Glycochenodeoxycholic Acid co-treated with Deoxycholic Acid co-treated with Chenodeoxycholic Acid co-treated with Glycodeoxycholic Acid co-treated with Glycocholic Acid co-treated with Acetaminophen] results in increased expression of SERPINE1 mRNA (PMID 33819548)
- [Glycochenodeoxycholic Acid co-treated with Deoxycholic Acid co-treated with Chenodeoxycholic Acid co-treated with Glycodeoxycholic Acid co-treated with Glycocholic Acid co-treated with Tartrazine] results in increased expression of SERPINE1 mRNA (PMID 33819548)
- [Glycochenodeoxycholic Acid co-treated with Deoxycholic Acid co-treated with Chenodeoxycholic Acid co-treated with Glycodeoxycholic Acid co-treated with Glycocholic Acid co-treated with Triclosan] results in increased expression of SERPINE1 mRNA (PMID 33819548)
- [nefazodone co-treated with Glycochenodeoxycholic Acid co-treated with Deoxycholic Acid co-treated with Chenodeoxycholic Acid co-treated with Glycodeoxycholic Acid co-treated with Glycocholic Acid] results in increased expression of SERPINE1 mRNA (PMID 32152650)
- [Tartrazine co-treated with Glycochenodeoxycholic Acid co-treated with Deoxycholic Acid co-treated with Chenodeoxycholic Acid co-treated with Glycodeoxycholic Acid co-treated with Glycocholic Acid] results in increased expression of SERPINE2 mRNA (PMID 34589561)
- [Atazanavir Sulfate co-treated with Glycochenodeoxycholic Acid co-treated with Deoxycholic Acid co-treated with Chenodeoxycholic Acid co-treated with Glycodeoxycholic Acid co-treated with Glycocholic Acid] results in increased expression of SH3GLB1 mRNA (PMID 32152650)
- [Cyclosporine co-treated with Glycochenodeoxycholic Acid co-treated with Deoxycholic Acid co-treated with Chenodeoxycholic Acid co-treated with Glycodeoxycholic Acid co-treated with Glycocholic Acid] results in increased expression of SH3GLB1 mRNA (PMID 32152650)
- [nefazodone co-treated with Glycochenodeoxycholic Acid co-treated with Deoxycholic Acid co-treated with Chenodeoxycholic Acid co-treated with Glycodeoxycholic Acid co-treated with Glycocholic Acid] results in increased expression of SH3GLB1 mRNA (PMID 32152650)
- [Acetaminophen co-treated with Glycochenodeoxycholic Acid co-treated with Deoxycholic Acid co-treated with Chenodeoxycholic Acid co-treated with Glycodeoxycholic Acid co-treated with Glycocholic Acid] results in increased expression of SHISA2 mRNA (PMID 34589561)
- [Atazanavir Sulfate co-treated with Glycochenodeoxycholic Acid co-treated with Deoxycholic Acid co-treated with Chenodeoxycholic Acid co-treated with Glycodeoxycholic Acid co-treated with Glycocholic Acid] results in decreased expression of SLC10A1 mRNA (PMID 32152650)
- [Cyclosporine co-treated with Glycochenodeoxycholic Acid co-treated with Deoxycholic Acid co-treated with Chenodeoxycholic Acid co-treated with Glycodeoxycholic Acid co-treated with Glycocholic Acid] results in decreased expression of SLC10A1 mRNA (PMID 32152650)
- [Glycochenodeoxycholic Acid co-treated with Chenodeoxycholic Acid co-treated with Deoxycholic Acid co-treated with Glycodeoxycholic Acid co-treated with Glycocholic Acid] results in decreased expression of SLC10A1 mRNA (PMID 32152650)
- [Glycochenodeoxycholic Acid co-treated with Deoxycholic Acid co-treated with Chenodeoxycholic Acid co-treated with Glycodeoxycholic Acid co-treated with Glycocholic Acid co-treated with 6-hydroxy-5-((p- sulfophenyl)azo)-2-naphthalenesulfonic acid disodium salt] results in decreased expression of SLC10A1 mRNA (PMID 33819548)
- [Glycochenodeoxycholic Acid co-treated with Deoxycholic Acid co-treated with Chenodeoxycholic Acid co-treated with Glycodeoxycholic Acid co-treated with Glycocholic Acid co-treated with Acetaminophen] results in decreased expression of SLC10A1 mRNA (PMID 33819548)
- [Glycochenodeoxycholic Acid co-treated with Deoxycholic Acid co-treated with Chenodeoxycholic Acid co-treated with Glycodeoxycholic Acid co-treated with Glycocholic Acid co-treated with Tartrazine] results in decreased expression of SLC10A1 mRNA (PMID 33819548)
- [Glycochenodeoxycholic Acid co-treated with Deoxycholic Acid co-treated with Chenodeoxycholic Acid co-treated with Glycodeoxycholic Acid co-treated with Glycocholic Acid co-treated with Triclosan] results in decreased expression of SLC10A1 mRNA (PMID 33819548)
- [Glycochenodeoxycholic Acid co-treated with Deoxycholic Acid co-treated with Chenodeoxycholic Acid co-treated with Glycodeoxycholic Acid co-treated with Glycocholic Acid] results in decreased expression of SLC10A1 mRNA (PMID 33819548)
- [nefazodone co-treated with Glycochenodeoxycholic Acid co-treated with Deoxycholic Acid co-treated with Chenodeoxycholic Acid co-treated with Glycodeoxycholic Acid co-treated with Glycocholic Acid] results in decreased expression of SLC10A1 mRNA (PMID 32152650)
- Sodium deficiency inhibits the reaction [SLC10A1 protein results in increased uptake of Glycodeoxycholic Acid] (PMID 34079822)
- Sodium deficiency inhibits the reaction [SLC10A2 protein results in increased uptake of Glycodeoxycholic Acid] (PMID 34079822)
- [Glycochenodeoxycholic Acid co-treated with Deoxycholic Acid co-treated with Chenodeoxycholic Acid co-treated with Glycodeoxycholic Acid co-treated with Glycocholic Acid co-treated with Acetaminophen] results in decreased expression of SLC10A7 mRNA (PMID 33819548)
- [Glycochenodeoxycholic Acid co-treated with Deoxycholic Acid co-treated with Chenodeoxycholic Acid co-treated with Glycodeoxycholic Acid co-treated with Glycocholic Acid co-treated with Cyclosporine] results in increased expression of SLC10A7 mRNA (PMID 33819548)
- [Glycochenodeoxycholic Acid co-treated with Deoxycholic Acid co-treated with Chenodeoxycholic Acid co-treated with Glycodeoxycholic Acid co-treated with Glycocholic Acid co-treated with nefazodone] results in increased expression of SLC10A7 mRNA (PMID 33819548)
- [Glycochenodeoxycholic Acid co-treated with Deoxycholic Acid co-treated with Chenodeoxycholic Acid co-treated with Glycodeoxycholic Acid co-treated with Glycocholic Acid co-treated with Acetaminophen] results in increased expression of SLC12A2 mRNA (PMID 33819548)
- [Glycochenodeoxycholic Acid co-treated with Deoxycholic Acid co-treated with Chenodeoxycholic Acid co-treated with Glycodeoxycholic Acid co-treated with Glycocholic Acid co-treated with Cyclosporine] results in decreased expression of SLC12A2 mRNA (PMID 33819548)
- [Glycochenodeoxycholic Acid co-treated with Deoxycholic Acid co-treated with Chenodeoxycholic Acid co-treated with Glycodeoxycholic Acid co-treated with Glycocholic Acid co-treated with Acetaminophen] results in decreased expression of SLC17A1 mRNA (PMID 33819548)
- [Glycochenodeoxycholic Acid co-treated with Deoxycholic Acid co-treated with Chenodeoxycholic Acid co-treated with Glycodeoxycholic Acid co-treated with Glycocholic Acid co-treated with Atazanavir Sulfate] results in decreased expression of SLC17A1 mRNA (PMID 33819548)
- [Glycochenodeoxycholic Acid co-treated with Deoxycholic Acid co-treated with Chenodeoxycholic Acid co-treated with Glycodeoxycholic Acid co-treated with Glycocholic Acid co-treated with Cyclosporine] results in decreased expression of SLC17A1 mRNA (PMID 33819548)
- [Acetaminophen co-treated with Glycochenodeoxycholic Acid co-treated with Deoxycholic Acid co-treated with Chenodeoxycholic Acid co-treated with Glycodeoxycholic Acid co-treated with Glycocholic Acid] results in increased expression of SLC1A4 mRNA (PMID 34589561)
- [Glycochenodeoxycholic Acid co-treated with Deoxycholic Acid co-treated with Chenodeoxycholic Acid co-treated with Glycodeoxycholic Acid co-treated with Glycocholic Acid co-treated with 6-hydroxy-5-((p- sulfophenyl)azo)-2-naphthalenesulfonic acid disodium salt] results in decreased expression of SLC22A1 mRNA (PMID 33819548)
- [Glycochenodeoxycholic Acid co-treated with Deoxycholic Acid co-treated with Chenodeoxycholic Acid co-treated with Glycodeoxycholic Acid co-treated with Glycocholic Acid co-treated with Acetaminophen] results in decreased expression of SLC22A1 mRNA (PMID 33819548)
- [Glycochenodeoxycholic Acid co-treated with Deoxycholic Acid co-treated with Chenodeoxycholic Acid co-treated with Glycodeoxycholic Acid co-treated with Glycocholic Acid co-treated with Atazanavir Sulfate] results in decreased expression of SLC22A1 mRNA (PMID 33819548)
- [Glycochenodeoxycholic Acid co-treated with Deoxycholic Acid co-treated with Chenodeoxycholic Acid co-treated with Glycodeoxycholic Acid co-treated with Glycocholic Acid co-treated with Cyclosporine] results in decreased expression of SLC22A1 mRNA (PMID 33819548)
- [Glycochenodeoxycholic Acid co-treated with Deoxycholic Acid co-treated with Chenodeoxycholic Acid co-treated with Glycodeoxycholic Acid co-treated with Glycocholic Acid co-treated with nefazodone] results in decreased expression of SLC22A1 mRNA (PMID 33819548)
- [Glycochenodeoxycholic Acid co-treated with Deoxycholic Acid co-treated with Chenodeoxycholic Acid co-treated with Glycodeoxycholic Acid co-treated with Glycocholic Acid co-treated with Tartrazine] results in decreased expression of SLC22A1 mRNA (PMID 33819548)
- [Glycochenodeoxycholic Acid co-treated with Deoxycholic Acid co-treated with Chenodeoxycholic Acid co-treated with Glycodeoxycholic Acid co-treated with Glycocholic Acid] results in decreased expression of SLC22A1 mRNA (PMID 33819548, 34589561)
- [Tartrazine co-treated with Glycochenodeoxycholic Acid co-treated with Deoxycholic Acid co-treated with Chenodeoxycholic Acid co-treated with Glycodeoxycholic Acid co-treated with Glycocholic Acid] results in decreased expression of SLC22A1 mRNA (PMID 34589561)
- [Triclosan co-treated with Glycochenodeoxycholic Acid co-treated with Deoxycholic Acid co-treated with Chenodeoxycholic Acid co-treated with Glycodeoxycholic Acid co-treated with Glycocholic Acid] results in decreased expression of SLC22A1 mRNA (PMID 34589561)
- [Tartrazine co-treated with Glycochenodeoxycholic Acid co-treated with Deoxycholic Acid co-treated with Chenodeoxycholic Acid co-treated with Glycodeoxycholic Acid co-treated with Glycocholic Acid] results in decreased expression of SLC22A7 mRNA (PMID 34589561)
- [Tartrazine co-treated with Glycochenodeoxycholic Acid co-treated with Deoxycholic Acid co-treated with Chenodeoxycholic Acid co-treated with Glycodeoxycholic Acid co-treated with Glycocholic Acid] results in decreased expression of SLC2A2 mRNA (PMID 34589561)
- [Glycochenodeoxycholic Acid co-treated with Deoxycholic Acid co-treated with Chenodeoxycholic Acid co-treated with Glycodeoxycholic Acid co-treated with Glycocholic Acid co-treated with Cyclosporine] results in increased expression of SLC35B1 mRNA (PMID 33819548)
- [Glycochenodeoxycholic Acid co-treated with Deoxycholic Acid co-treated with Chenodeoxycholic Acid co-treated with Glycodeoxycholic Acid co-treated with Glycocholic Acid co-treated with nefazodone] results in increased expression of SLC35B1 mRNA (PMID 33819548)
- [Tartrazine co-treated with Glycochenodeoxycholic Acid co-treated with Deoxycholic Acid co-treated with Chenodeoxycholic Acid co-treated with Glycodeoxycholic Acid co-treated with Glycocholic Acid] results in increased expression of SLC39A8 mRNA (PMID 34589561)
- [Acetaminophen co-treated with Glycochenodeoxycholic Acid co-treated with Deoxycholic Acid co-treated with Chenodeoxycholic Acid co-treated with Glycodeoxycholic Acid co-treated with Glycocholic Acid] results in increased expression of SLC4A7 mRNA (PMID 34589561)
- [6-hydroxy-5-((p- sulfophenyl)azo)-2-naphthalenesulfonic acid disodium salt co-treated with Glycochenodeoxycholic Acid co-treated with Deoxycholic Acid co-treated with Chenodeoxycholic Acid co-treated with Glycodeoxycholic Acid co-treated with Glycocholic Acid] results in increased expression of SLC51A mRNA (PMID 34589561)
- [Atazanavir Sulfate co-treated with Glycochenodeoxycholic Acid co-treated with Deoxycholic Acid co-treated with Chenodeoxycholic Acid co-treated with Glycodeoxycholic Acid co-treated with Glycocholic Acid] results in increased expression of SLC51A mRNA (PMID 32152650)
- [Glycochenodeoxycholic Acid co-treated with Deoxycholic Acid co-treated with Chenodeoxycholic Acid co-treated with Glycodeoxycholic Acid co-treated with Glycocholic Acid] results in increased expression of SLC51A mRNA (PMID 32152650, 34589561)
- [Triclosan co-treated with Glycochenodeoxycholic Acid co-treated with Deoxycholic Acid co-treated with Chenodeoxycholic Acid co-treated with Glycodeoxycholic Acid co-treated with Glycocholic Acid] results in increased expression of SLC51A mRNA (PMID 34589561)
- [6-hydroxy-5-((p- sulfophenyl)azo)-2-naphthalenesulfonic acid disodium salt co-treated with Glycochenodeoxycholic Acid co-treated with Deoxycholic Acid co-treated with Chenodeoxycholic Acid co-treated with Glycodeoxycholic Acid co-treated with Glycocholic Acid] results in increased expression of SLC51B mRNA (PMID 34589561)
- [Atazanavir Sulfate co-treated with Glycochenodeoxycholic Acid co-treated with Deoxycholic Acid co-treated with Chenodeoxycholic Acid co-treated with Glycodeoxycholic Acid co-treated with Glycocholic Acid] results in increased expression of SLC51B mRNA (PMID 32152650)
- [Cyclosporine co-treated with Glycochenodeoxycholic Acid co-treated with Deoxycholic Acid co-treated with Chenodeoxycholic Acid co-treated with Glycodeoxycholic Acid co-treated with Glycocholic Acid] results in increased expression of SLC51B mRNA (PMID 32152650)
- [Glycochenodeoxycholic Acid co-treated with Deoxycholic Acid co-treated with Chenodeoxycholic Acid co-treated with Glycodeoxycholic Acid co-treated with Glycocholic Acid] results in increased expression of SLC51B mRNA (PMID 32152650, 34589561)
- [nefazodone co-treated with Glycochenodeoxycholic Acid co-treated with Deoxycholic Acid co-treated with Chenodeoxycholic Acid co-treated with Glycodeoxycholic Acid co-treated with Glycocholic Acid] results in increased expression of SLC51B mRNA (PMID 32152650)
- [Triclosan co-treated with Glycochenodeoxycholic Acid co-treated with Deoxycholic Acid co-treated with Chenodeoxycholic Acid co-treated with Glycodeoxycholic Acid co-treated with Glycocholic Acid] results in increased expression of SLC51B mRNA (PMID 34589561)
- [Tartrazine co-treated with Glycochenodeoxycholic Acid co-treated with Deoxycholic Acid co-treated with Chenodeoxycholic Acid co-treated with Glycodeoxycholic Acid co-treated with Glycocholic Acid] results in increased expression of SLC5A3 mRNA (PMID 34589561)
- [Acetaminophen co-treated with Glycochenodeoxycholic Acid co-treated with Deoxycholic Acid co-treated with Chenodeoxycholic Acid co-treated with Glycodeoxycholic Acid co-treated with Glycocholic Acid] results in increased expression of SLC7A11 mRNA (PMID 34589561)
- [Atazanavir Sulfate co-treated with Glycochenodeoxycholic Acid co-treated with Deoxycholic Acid co-treated with Chenodeoxycholic Acid co-treated with Glycodeoxycholic Acid co-treated with Glycocholic Acid] results in decreased expression of SLCO1B1 mRNA (PMID 32152650)
- [Cyclosporine co-treated with Glycochenodeoxycholic Acid co-treated with Deoxycholic Acid co-treated with Chenodeoxycholic Acid co-treated with Glycodeoxycholic Acid co-treated with Glycocholic Acid] results in decreased expression of SLCO1B1 mRNA (PMID 32152650)
- [Glycochenodeoxycholic Acid co-treated with Chenodeoxycholic Acid co-treated with Deoxycholic Acid co-treated with Glycodeoxycholic Acid co-treated with Glycocholic Acid] results in decreased expression of SLCO1B1 mRNA (PMID 32152650)
- [Glycochenodeoxycholic Acid co-treated with Deoxycholic Acid co-treated with Chenodeoxycholic Acid co-treated with Glycodeoxycholic Acid co-treated with Glycocholic Acid co-treated with Acetaminophen] results in decreased expression of SLCO1B1 mRNA (PMID 33819548)
- [Glycochenodeoxycholic Acid co-treated with Deoxycholic Acid co-treated with Chenodeoxycholic Acid co-treated with Glycodeoxycholic Acid co-treated with Glycocholic Acid co-treated with Atazanavir Sulfate] results in decreased expression of SLCO1B1 mRNA (PMID 33819548)
- [Glycochenodeoxycholic Acid co-treated with Deoxycholic Acid co-treated with Chenodeoxycholic Acid co-treated with Glycodeoxycholic Acid co-treated with Glycocholic Acid co-treated with Cyclosporine] results in decreased expression of SLCO1B1 mRNA (PMID 33819548)
- [Glycochenodeoxycholic Acid co-treated with Deoxycholic Acid co-treated with Chenodeoxycholic Acid co-treated with Glycodeoxycholic Acid co-treated with Glycocholic Acid co-treated with nefazodone] results in decreased expression of SLCO1B1 mRNA (PMID 33819548)
- [Glycochenodeoxycholic Acid co-treated with Deoxycholic Acid co-treated with Chenodeoxycholic Acid co-treated with Glycodeoxycholic Acid co-treated with Glycocholic Acid co-treated with Tartrazine] results in decreased expression of SLCO1B1 mRNA (PMID 33819548)
- [Glycochenodeoxycholic Acid co-treated with Deoxycholic Acid co-treated with Chenodeoxycholic Acid co-treated with Glycodeoxycholic Acid co-treated with Glycocholic Acid co-treated with Triclosan] results in decreased expression of SLCO1B1 mRNA (PMID 33819548)
- [Glycochenodeoxycholic Acid co-treated with Deoxycholic Acid co-treated with Chenodeoxycholic Acid co-treated with Glycodeoxycholic Acid co-treated with Glycocholic Acid] results in decreased expression of SLCO1B1 mRNA (PMID 33819548)
- [nefazodone co-treated with Glycochenodeoxycholic Acid co-treated with Deoxycholic Acid co-treated with Chenodeoxycholic Acid co-treated with Glycodeoxycholic Acid co-treated with Glycocholic Acid] results in decreased expression of SLCO1B1 mRNA (PMID 32152650)
- [Glycochenodeoxycholic Acid co-treated with Deoxycholic Acid co-treated with Chenodeoxycholic Acid co-treated with Glycodeoxycholic Acid co-treated with Glycocholic Acid co-treated with Acetaminophen] results in decreased expression of SLCO1B3 mRNA (PMID 33819548)
- [Acetaminophen co-treated with Glycochenodeoxycholic Acid co-treated with Deoxycholic Acid co-treated with Chenodeoxycholic Acid co-treated with Glycodeoxycholic Acid co-treated with Glycocholic Acid] results in increased expression of SLFN5 mRNA (PMID 34589561)
- [Atazanavir Sulfate co-treated with Glycochenodeoxycholic Acid co-treated with Deoxycholic Acid co-treated with Chenodeoxycholic Acid co-treated with Glycodeoxycholic Acid co-treated with Glycocholic Acid] results in increased expression of SOD2 mRNA (PMID 32152650)
- [Cyclosporine co-treated with Glycochenodeoxycholic Acid co-treated with Deoxycholic Acid co-treated with Chenodeoxycholic Acid co-treated with Glycodeoxycholic Acid co-treated with Glycocholic Acid] results in increased expression of SOD2 mRNA (PMID 32152650)
- [Glycochenodeoxycholic Acid co-treated with Deoxycholic Acid co-treated with Chenodeoxycholic Acid co-treated with Glycodeoxycholic Acid co-treated with Glycocholic Acid co-treated with 6-hydroxy-5-((p- sulfophenyl)azo)-2-naphthalenesulfonic acid disodium salt] results in increased expression of SOD2 mRNA (PMID 33819548)
- [Glycochenodeoxycholic Acid co-treated with Deoxycholic Acid co-treated with Chenodeoxycholic Acid co-treated with Glycodeoxycholic Acid co-treated with Glycocholic Acid co-treated with Acetaminophen] results in increased expression of SOD2 mRNA (PMID 33819548)
- [Glycochenodeoxycholic Acid co-treated with Deoxycholic Acid co-treated with Chenodeoxycholic Acid co-treated with Glycodeoxycholic Acid co-treated with Glycocholic Acid co-treated with Tartrazine] results in increased expression of SOD2 mRNA (PMID 33819548)
- [Glycochenodeoxycholic Acid co-treated with Deoxycholic Acid co-treated with Chenodeoxycholic Acid co-treated with Glycodeoxycholic Acid co-treated with Glycocholic Acid co-treated with Triclosan] results in increased expression of SOD2 mRNA (PMID 33819548)
- [nefazodone co-treated with Glycochenodeoxycholic Acid co-treated with Deoxycholic Acid co-treated with Chenodeoxycholic Acid co-treated with Glycodeoxycholic Acid co-treated with Glycocholic Acid] results in increased expression of SOD2 mRNA (PMID 32152650)
- [Glycochenodeoxycholic Acid co-treated with Deoxycholic Acid co-treated with Chenodeoxycholic Acid co-treated with Glycodeoxycholic Acid co-treated with Glycocholic Acid co-treated with Acetaminophen] results in decreased expression of SORL1 mRNA (PMID 33819548)
- [Glycochenodeoxycholic Acid co-treated with Deoxycholic Acid co-treated with Chenodeoxycholic Acid co-treated with Glycodeoxycholic Acid co-treated with Glycocholic Acid co-treated with Atazanavir Sulfate] results in decreased expression of SORL1 mRNA (PMID 33819548)
- [Glycochenodeoxycholic Acid co-treated with Deoxycholic Acid co-treated with Chenodeoxycholic Acid co-treated with Glycodeoxycholic Acid co-treated with Glycocholic Acid co-treated with Cyclosporine] results in decreased expression of SORL1 mRNA (PMID 33819548)
- [Glycochenodeoxycholic Acid co-treated with Deoxycholic Acid co-treated with Chenodeoxycholic Acid co-treated with Glycodeoxycholic Acid co-treated with Glycocholic Acid co-treated with nefazodone] results in decreased expression of SORL1 mRNA (PMID 33819548)
- [Glycochenodeoxycholic Acid co-treated with Deoxycholic Acid co-treated with Chenodeoxycholic Acid co-treated with Glycodeoxycholic Acid co-treated with Glycocholic Acid co-treated with Tartrazine] results in decreased expression of SORL1 mRNA (PMID 33819548)
- [6-hydroxy-5-((p- sulfophenyl)azo)-2-naphthalenesulfonic acid disodium salt co-treated with Glycochenodeoxycholic Acid co-treated with Deoxycholic Acid co-treated with Chenodeoxycholic Acid co-treated with Glycodeoxycholic Acid co-treated with Glycocholic Acid] results in decreased expression of SPC25 mRNA (PMID 34589561)
- [Glycochenodeoxycholic Acid co-treated with Deoxycholic Acid co-treated with Chenodeoxycholic Acid co-treated with Glycodeoxycholic Acid co-treated with Glycocholic Acid] results in decreased expression of SPP2 mRNA (PMID 34589561)
- [Triclosan co-treated with Glycochenodeoxycholic Acid co-treated with Deoxycholic Acid co-treated with Chenodeoxycholic Acid co-treated with Glycodeoxycholic Acid co-treated with Glycocholic Acid] results in decreased expression of SPP2 mRNA (PMID 34589561)
- [Glycochenodeoxycholic Acid co-treated with Deoxycholic Acid co-treated with Chenodeoxycholic Acid co-treated with Glycodeoxycholic Acid co-treated with Glycocholic Acid] results in increased expression of SPX mRNA (PMID 34589561)
- [Atazanavir Sulfate co-treated with Glycochenodeoxycholic Acid co-treated with Deoxycholic Acid co-treated with Chenodeoxycholic Acid co-treated with Glycodeoxycholic Acid co-treated with Glycocholic Acid] results in increased expression of SQSTM1 mRNA (PMID 32152650)
- [Cyclosporine co-treated with Glycochenodeoxycholic Acid co-treated with Deoxycholic Acid co-treated with Chenodeoxycholic Acid co-treated with Glycodeoxycholic Acid co-treated with Glycocholic Acid] results in increased expression of SQSTM1 mRNA (PMID 32152650)
- [nefazodone co-treated with Glycochenodeoxycholic Acid co-treated with Deoxycholic Acid co-treated with Chenodeoxycholic Acid co-treated with Glycodeoxycholic Acid co-treated with Glycocholic Acid] results in increased expression of SQSTM1 mRNA (PMID 32152650)
- [Glycochenodeoxycholic Acid co-treated with Deoxycholic Acid co-treated with Chenodeoxycholic Acid co-treated with Glycodeoxycholic Acid co-treated with Glycocholic Acid co-treated with Acetaminophen] results in decreased expression of SREBF1 mRNA (PMID 33819548)
- [Glycochenodeoxycholic Acid co-treated with Deoxycholic Acid co-treated with Chenodeoxycholic Acid co-treated with Glycodeoxycholic Acid co-treated with Glycocholic Acid co-treated with Atazanavir Sulfate] results in decreased expression of SREBF1 mRNA (PMID 33819548)
- [Glycochenodeoxycholic Acid co-treated with Deoxycholic Acid co-treated with Chenodeoxycholic Acid co-treated with Glycodeoxycholic Acid co-treated with Glycocholic Acid co-treated with Cyclosporine] results in decreased expression of SREBF1 mRNA (PMID 33819548)
- [Glycochenodeoxycholic Acid co-treated with Deoxycholic Acid co-treated with Chenodeoxycholic Acid co-treated with Glycodeoxycholic Acid co-treated with Glycocholic Acid co-treated with nefazodone] results in decreased expression of SREBF1 mRNA (PMID 33819548)
- [Glycochenodeoxycholic Acid co-treated with Deoxycholic Acid co-treated with Chenodeoxycholic Acid co-treated with Glycodeoxycholic Acid co-treated with Glycocholic Acid co-treated with Tartrazine] results in decreased expression of SREBF1 mRNA (PMID 33819548)
- [Glycochenodeoxycholic Acid co-treated with Deoxycholic Acid co-treated with Chenodeoxycholic Acid co-treated with Glycodeoxycholic Acid co-treated with Glycocholic Acid co-treated with Atazanavir Sulfate] results in increased expression of SRP72 mRNA (PMID 33819548)
- [Glycochenodeoxycholic Acid co-treated with Deoxycholic Acid co-treated with Chenodeoxycholic Acid co-treated with Glycodeoxycholic Acid co-treated with Glycocholic Acid co-treated with Cyclosporine] results in increased expression of SRP72 mRNA (PMID 33819548)
- [Glycochenodeoxycholic Acid co-treated with Deoxycholic Acid co-treated with Chenodeoxycholic Acid co-treated with Glycodeoxycholic Acid co-treated with Glycocholic Acid co-treated with nefazodone] results in increased expression of SRP72 mRNA (PMID 33819548)
- [Cyclosporine co-treated with Glycochenodeoxycholic Acid co-treated with Deoxycholic Acid co-treated with Chenodeoxycholic Acid co-treated with Glycodeoxycholic Acid co-treated with Glycocholic Acid] results in increased expression of STIP1 mRNA (PMID 32152650)
- [Acetaminophen co-treated with Glycochenodeoxycholic Acid co-treated with Deoxycholic Acid co-treated with Chenodeoxycholic Acid co-treated with Glycodeoxycholic Acid co-treated with Glycocholic Acid] results in increased expression of STON2 mRNA (PMID 34589561)
- [Glycochenodeoxycholic Acid co-treated with Deoxycholic Acid co-treated with Chenodeoxycholic Acid co-treated with Glycodeoxycholic Acid co-treated with Glycocholic Acid] results in decreased expression of SULT1E1 mRNA (PMID 34589561)
- [Triclosan co-treated with Glycochenodeoxycholic Acid co-treated with Deoxycholic Acid co-treated with Chenodeoxycholic Acid co-treated with Glycodeoxycholic Acid co-treated with Glycocholic Acid] results in decreased expression of SULT1E1 mRNA (PMID 34589561)
- [Acetaminophen co-treated with Glycochenodeoxycholic Acid co-treated with Deoxycholic Acid co-treated with Chenodeoxycholic Acid co-treated with Glycodeoxycholic Acid co-treated with Glycocholic Acid] results in decreased expression of SULT2A1 mRNA (PMID 34589561)
- [Atazanavir Sulfate co-treated with Glycochenodeoxycholic Acid co-treated with Deoxycholic Acid co-treated with Chenodeoxycholic Acid co-treated with Glycodeoxycholic Acid co-treated with Glycocholic Acid] results in decreased expression of SULT2A1 mRNA (PMID 32152650)
- [Cyclosporine co-treated with Glycochenodeoxycholic Acid co-treated with Deoxycholic Acid co-treated with Chenodeoxycholic Acid co-treated with Glycodeoxycholic Acid co-treated with Glycocholic Acid] results in decreased expression of SULT2A1 mRNA (PMID 32152650)
- [Glycochenodeoxycholic Acid co-treated with Deoxycholic Acid co-treated with Chenodeoxycholic Acid co-treated with Glycodeoxycholic Acid co-treated with Glycocholic Acid co-treated with 6-hydroxy-5-((p- sulfophenyl)azo)-2-naphthalenesulfonic acid disodium salt] results in decreased expression of SULT2A1 mRNA (PMID 33819548)
